Zur2 regulon
Leptothrix cholodnii SP-6, RegPrecise 3

Biological process: Zinc homeostasis
Effector: Zinc ion, (Zn2+)
Regulator family: FUR
Regulator locus tag: Lcho_3564
Regulog: Zur2 - Comamonadaceae
Regulator type: Transcription factor
Regulation mode: repressor
Size: 5 genes in 1 operons
Method: comparative genomics reconstruction; positions are relative to the first gene's start codon

Regulated operons:
- zur2-Lcho_3563-znuC-znuB-znuA. Site: CGTATCATTTGACGCATGAAGGC at -111 (score 5.9). Genes: zur2 (Lcho_3564): Zinc uptake regulation protein Zur; Lcho_3563: Hypothetical protein; znuC (Lcho_3562): Zinc ABC transporter, ATP-binding protein ZnuC; znuB (Lcho_3561): Zinc ABC transporter, inner membrane permease protein ZnuB; znuA (Lcho_3560): Zinc ABC transporter, periplasmic-binding protein ZnuA.
